pathway: Other

ModelSEED model template for Gram-positive bacteria, version 7. Each reaction is followed by the functional roles that bring it into a model.

H2O + GTP => Formate + H+ + 7,8-Dihydroneopterin 3'-triphosphate (rxn00299; conditional)
  requires: GTP cyclohydrolase I (EC 3.5.4.16) type 1 OR GTP cyclohydrolase I (EC 3.5.4.16) type 2
H2O [cytosol] + ATP [cytosol] + Zn2+ [extracellular] => ADP [cytosol] + Phosphate [cytosol] + Zn2+ [cytosol] + H+ [cytosol] (rxn05150; conditional)
  requires: Zinc ABC transporter, ATP-binding protein ZnuC AND Zinc ABC transporter, inner membrane permease protein ZnuB AND Zinc ABC transporter, periplasmic-binding protein ZnuA AND Zinc ABC transporter, substrate-binding protein ZnuA AND Mn2+/Zn2+ ABC transporter, ATP-binding protein AND Zinc/manganese ABC transporter substrate binding protein AND zinc/manganese ABC transporter permease protein AND Zinc ABC transporter, ATP-binding protein AdcC AND Zinc ABC transporter, permease protein AdcB AND Zinc ABC transporter, permease protein ZnuB AND Zinc ABC transporter, substrate-binding lipoprotein AdcA
H+ [extracellular] + Riboflavin [extracellular] <=> H+ [cytosol] + Riboflavin [cytosol] (rxn05645; conditional)
  requires: Substrate-specific component RibU of riboflavin ECF transporter